Pathway figure: Signaling in the PI3K/Akt pathway and deregulations detected in GRMD skeletal muscle
Paper: PTEN Contributes to Profound PI3K/Akt Signaling Pathway Deregulation in Dystrophin-Deficient Dog Muscle. Marie Feron, et al. Am J Pathol. 2009 Apr;174(4):1459-1470. PMC2671376, F7
Candidate Homo sapiens genes, from OCR of the figure and alias matching: PTEN, MTOR, IDE

Caption: Schematic diagram of signaling in the PI3K/Akt pathway and deregulations detected in GRMD skeletal muscle. Proteins shown in red, green, and yellow indicate decreased, increased, and unchanged, expression or activity of these enzymes in GRMD versus healthy muscle, respectively. As PP2A phosphatase activity was not statistically modulated in GRMD muscle, the protein is shown in yellow. The deregulations detected in GRMD skeletal muscle could lead to decreased protein synthesis and block compensatory hypertrophy.
